Equation: octadecanoyl-CoA + 2 NADPH + 2 H(+) = octadecan-1-ol + 2 NADP(+) + CoA
Participants:
- octadecanoyl-CoA [stearoyl-CoA(4−)]: CHEBI:57394; formula C39H66N7O17P3S, charge -4; SMILES CCCCCCCCCCCCCCCCCC(=O)SCCNC(=O)CCNC(=O)[C@H](O)C(C)(C)COP(=O)([O-])OP(=O)([O-])OC[C@H]1O[C@@H](n2cnc3c(N)ncnc32)[C@H](O)[C@@H]1OP(=O)([O-])[O-]
- 2 x NADPH [NADPH(4−)]: CHEBI:57783; formula C21H26N7O17P3, charge -4; SMILES NC(=O)C1=CN([C@@H]2O[C@H](COP(=O)([O-])OP(=O)([O-])OC[C@H]3O[C@@H](n4cnc5c(N)ncnc54)[C@H](OP(=O)([O-])[O-])[C@@H]3O)[C@@H](O)[C@H]2O)C=CC1
- 2 x H(+) [hydron]: CHEBI:15378; formula H, charge 1; SMILES [H+]
- octadecan-1-ol: CHEBI:32154; formula C18H38O, charge 0; SMILES CCCCCCCCCCCCCCCCCCO
- CoA [coenzyme A(4−)]: CHEBI:57287; formula C21H32N7O16P3S, charge -4; SMILES CC(C)(COP(=O)([O-])OP(=O)([O-])OC[C@H]1O[C@@H](n2cnc3c(N)ncnc32)[C@H](O)[C@@H]1OP(=O)([O-])[O-])[C@@H](O)C(=O)NCCC(=O)NCCS
- 2 x NADP(+) [NADP(3−)]: CHEBI:58349; formula C21H25N7O17P3, charge -3; SMILES NC(=O)c1ccc[n+]([C@@H]2O[C@H](COP(=O)([O-])OP(=O)([O-])OC[C@H]3O[C@@H](n4cnc5c(N)ncnc54)[C@H](OP(=O)([O-])[O-])[C@@H]3O)[C@@H](O)[C@H]2O)c1
Reaction SMILES (left to right): CCCCCCCCCCCCCCCCCC(=O)SCCNC(=O)CCNC(=O)[C@H](O)C(C)(C)COP(=O)([O-])OP(=O)([O-])OC[C@H]1O[C@@H](N2C=NC3=C2N=CN=C3N)[C@H](O)[C@@H]1OP(=O)([O-])[O-].NC(=O)C1=CN([C@@H]2O[C@H](COP(=O)([O-])OP(=O)([O-])OC[C@H]3O[C@@H](N4C=NC5=C4N=CN=C5N)[C@H](OP(=O)([O-])[O-])[C@@H]3O)[C@@H](O)[C@H]2O)C=CC1.NC(=O)C1=CN([C@@H]2O[C@H](COP(=O)([O-])OP(=O)([O-])OC[C@H]3O[C@@H](N4C=NC5=C4N=CN=C5N)[C@H](OP(=O)([O-])[O-])[C@@H]3O)[C@@H](O)[C@H]2O)C=CC1.[H+].[H+]>>CCCCCCCCCCCCCCCCCCO.NC(=O)C1=CC=C[N+]([C@@H]2O[C@H](COP(=O)([O-])OP(=O)([O-])OC[C@H]3O[C@@H](N4C=NC5=C4N=CN=C5N)[C@H](OP(=O)([O-])[O-])[C@@H]3O)[C@@H](O)[C@H]2O)=C1.NC(=O)C1=CC=C[N+]([C@@H]2O[C@H](COP(=O)([O-])OP(=O)([O-])OC[C@H]3O[C@@H](N4C=NC5=C4N=CN=C5N)[C@H](OP(=O)([O-])[O-])[C@@H]3O)[C@@H](O)[C@H]2O)=C1.CC(C)(COP(=O)([O-])OP(=O)([O-])OC[C@H]1O[C@@H](N2C=NC3=C2N=CN=C3N)[C@H](O)[C@@H]1OP(=O)([O-])[O-])[C@@H](O)C(=O)NCCC(=O)NCCS
Status: approved, chemically balanced.
Specific form of: a long-chain fatty acyl-CoA + 2 NADPH + 2 H(+) = a long-chain primary fatty alcohol + 2 NADP(+) + CoA (RHEA:52716)

Enzymes curated in Swiss-Prot (10 proteins, 8 organisms):
- Homo sapiens (Human): FAR1 (Q8WVX9; physiological direction left-to-right; experimental; PMID:35238077); FAR2 (Q96K12; physiological direction left-to-right; by similarity)
- Mus musculus (Mouse): Far2 (Q7TNT2; physiological direction left-to-right; experimental; PMID:15220348); Far1 (Q922J9; physiological direction left-to-right; experimental; PMID:15220348)
- Bos taurus (Bovine): FAR2 (Q0P5J1; physiological direction left-to-right; by similarity)
- Drosophila melanogaster (Fruit fly): CG8303 (A1ZAI3; physiological direction left-to-right; by similarity)
- Gallus gallus (Chicken): FAR1 (Q5ZM72; physiological direction left-to-right; by similarity)
- Pongo abelii (Sumatran orangutan) (Pongo pygmaeus abelii): FAR1 (Q5R834; physiological direction left-to-right; by similarity)
- Rattus norvegicus (Rat): Far1 (Q66H50; physiological direction left-to-right; by similarity)
- Xenopus laevis (African clawed frog): far1 (Q7ZXF5; physiological direction left-to-right; by similarity)

Literature: PMID:15220348, PMID:35238077

Enzyme classification: EC 1.2.1.84, alcohol-forming fatty acyl-CoA reductase (NADPH)
Gene Ontology function: GO:0102965 alcohol-forming long-chain fatty acyl-CoA reductase (NADP+) activity
Cross-references: MetaCyc RXN-17744
Rhea entry RHEA:36319.
